Pathway figure: A simplified diagram of the Crassulacean acid metabolism (CAM) pathway under day and night conditions
Paper: Altered Gene Regulatory Networks Are Associated With the Transition From C3 to Crassulacean Acid Metabolism in Erycina (Oncidiinae: Orchidaceae). Karolina Heyduk, et al. Front Plant Sci. 2018;9:2000. PMC6360190, FIGURE 1

Caption: A simplified diagram of the Crassulacean acid metabolism (CAM) pathway under day and night conditions. ALMT9, aluminum activated malate transporter; CA, carbonic anhydrase; MDH, malate dehydrogenase; OAA, oxaloacetate; ME, malic enzyme (NAD or NADP); P, phosphate; PEPC, phosphoenolpyruvate carboxylase; PEPCK, PEP carboxykinase; PPCK, PEPC kinase; PPDK, pyruvate, phosphate dikinase.
